Heterotrimeric GPCR signaling pathway (through Dopamine and G alpha s) ( GPCR Dopamine D1like receptor signaling pathway )

Organism: Homo sapiens
Source: INOH (Pathway Commons 12) MI0025002

Evidence (PubMed): 14734786, 15521361

Contains the pathways:
- PKA activation signaling ( GPCR Dopamine D1like receptor signaling pathway ) (followed by: ; ; ; ; )
- G alpha s GDP-GTP exchange signaling ( GPCR Dopamine D1like receptor signaling pathway ) (followed by: )

Steps, following the curated links (steps without a link are placed after those that make their inputs):

1. Activation
Inputs: PP2A
Outputs: PP2A_act
Takes place in: extrinsic component of cytoplasmic side of plasma membrane
Catalysed by: PKA catalytic subunit
Where:
  PP2A: any of PPP2R3B, PPP2R1B, PPP2R1A, PPP2R5E, PPP2R2B, PPP2R2C, PTPA, PPP2R5C, PPP2R5D, PPP2R5B, PPP2R5A, PPP2R3A
  PP2A_act: any of PPP2R3B, PPP2R1B, PPP2R1A, PPP2R5E, PPP2R2B, PPP2R2C, PTPA, PPP2R5C, PPP2R5D, PPP2R5B, PPP2R5A, PPP2R3A
  PKA catalytic subunit: family of Homo sapiens PRKACA, PRKACG, PRKACB; Drosophila melanogaster Pka-C1
Evidence (PubMed): 11050161
Next: step 2

2. Dephosphorylation reaction
Inputs: DARPP-32_p (IMR_0001763) {phosphorylated at 75}
Outputs: DARPP-32 (IMR_0001763)
Takes place in: extrinsic component of cytoplasmic side of plasma membrane
Catalysed by: PP2A_act
Evidence (PubMed): 11050161
Next: step 3

3. Phosphorylation reaction
Inputs: DARPP-32 (IMR_0001763)
Outputs: DARPP-32_p (IMR_0001763) {phosphorylated at 75}
Takes place in: extrinsic component of cytoplasmic side of plasma membrane
Catalysed by: CDK5
Where:
  CDK5: any of CDK5
Evidence (PubMed): 11050161, 10604473
Next: step 2

4. Phosphorylation reaction
Inputs: NMDA glutamate receptor
Outputs: NMDA glutamate receptor_p
Takes place in: extrinsic component of cytoplasmic side of plasma membrane
Catalysed by: PKA catalytic subunit
Where:
  NMDA glutamate receptor: any of GRIN2A, GRIN2D, GRIN2C, GRIN2B, GRIN1
  NMDA glutamate receptor_p: any of GRIN2A, GRIN2D, GRIN2C, GRIN2B, GRIN1
Evidence (PubMed): 10433257
Next: step 5

5. Dephosphorylation reaction
Inputs: NMDA glutamate receptor_p
Outputs: NMDA glutamate receptor
Takes place in: extrinsic component of cytoplasmic side of plasma membrane
Catalysed by: PP1
Where:
  PP1: any of PPP1CC
Evidence (PubMed): 10433257
Next: step 4

6. Phosphorylation reaction
Inputs: L-type Ca2+ channel
Outputs: L-type Ca2+ channel_p
Takes place in: extrinsic component of cytoplasmic side of plasma membrane
Catalysed by: PKA catalytic subunit
Where:
  L-type Ca2+ channel: any of CACNB2, CACNA1C, CACNG1, CACNA2D1, CACNB3, CACNG5, CACNG8, CACNG4, CACNB4, CACNG2, CACNB1, CACNA1F, CACNG3, CACNA1S, CACNA1D, CACNG6
  L-type Ca2+ channel_p: any of CACNB2, CACNA1C, CACNG1, CACNA2D1, CACNB3, CACNG5, CACNG8, CACNG4, CACNB4, CACNG2, CACNB1, CACNA1F, CACNG3, CACNA1S, CACNA1D, CACNG6
Evidence (PubMed): 10433257
Next: step 7

7. Dephosphorylation reaction
Inputs: L-type Ca2+ channel_p
Outputs: L-type Ca2+ channel
Takes place in: extrinsic component of cytoplasmic side of plasma membrane
Catalysed by: PP1
Evidence (PubMed): 10433257
Next: step 6

8. Phosphorylation reaction
Inputs: DARPP-32 (IMR_0001763)
Outputs: DARPP-32_p (IMR_0001763) {phosphorylated at 34}
Takes place in: extrinsic component of cytoplasmic side of plasma membrane
Catalysed by: PKA catalytic subunit
Evidence (PubMed): 15521361

9. Phosphorylation reaction
Inputs: CREB
Outputs: CREB_p {phosphorylated at 133}
Takes place in: extrinsic component of cytoplasmic side of plasma membrane
Catalysed by: PKA catalytic subunit
Where:
  CREB: any of CREB1
  CREB_p: any of CREB1
Evidence (PubMed): 15521361

10. Dissociation
Inputs: D1 receptor:G proteins {form 1} [plasma membrane]
Outputs: G beta:G gamma [plasma membrane] + D1-like receptor [integral component of plasma membrane] + G alpha s_GTP [plasma membrane]
Where:
  D1 receptor:G proteins {form 1} = complex of D1-like receptor, G alpha s_GTP:(G beta:G gamma)
  D1-like receptor: any of DRD1, DRD5
  G alpha s_GTP:(G beta:G gamma) = complex of G alpha s_GTP, G beta:G gamma
  G alpha s_GTP = complex of GTP, G alpha s
  G alpha s: any of GNAS
  G beta:G gamma = complex of G gamma, G beta
  G gamma: any of GNGT2
  G beta: any of GNB5, GNB3
Evidence (PubMed): 15521361

11. Binding
Inputs: G alpha s_GDP + G beta:G gamma
Outputs: G alpha s_GDP:(G beta:G gamma)
Takes place in: plasma membrane
Where:
  G alpha s_GDP = complex of G alpha s, GDP
  G alpha s_GDP:(G beta:G gamma) = complex of G beta:G gamma, G alpha s_GDP
Evidence (PubMed): 14734786

12. Binding
Inputs: Dopamine (IMR_0100113) [extracellular] + D1-like receptor [integral component of plasma membrane]
Outputs: Dopamine : D1 receptor [plasma membrane]
Where:
  Dopamine : D1 receptor = complex of Dopamine (IMR_0100113), D1-like receptor
Evidence (PubMed): 15521361

Participating genes (sub-pathways included) (52): ADCY5, CACNA1C, CACNA1D, CACNA1F, CACNA1S, CACNA2D1, CACNB1, CACNB2, CACNB3, CACNB4, CACNG1, CACNG2, CACNG3, CACNG4, CACNG5, CACNG6, CACNG8, CDK5, CREB1, DRD1, DRD5, GNAS, GNB3, GNB5, GNGT2, GRIN1, GRIN2A, GRIN2B, GRIN2C, GRIN2D, IMR_0001763, IMR_0100113, PPP1CC, PPP2R1A, PPP2R1B, PPP2R2B, PPP2R2C, PPP2R3A, PPP2R3B, PPP2R5A, PPP2R5B, PPP2R5C, PPP2R5D, PPP2R5E, PRKACA, PRKACB, PRKACG, PRKAR1A, PRKAR1B, PRKAR2A, PRKAR2B, PTPA
Drosophila melanogaster genes: Pka-C1